Alpha-D-ribose 1-methylphosphonate 5-triphosphate diphosphatase (phnM, b4095, UniProt P16689)

Organism: Escherichia coli K-12 MG1655
EC: 3.6.1.63
General function: organic phosphonate catabolic process
Specific function: Catalyzes the hydrolysis of alpha-D-ribose 1-methylphosphonate triphosphate (RPnTP) to form alpha-D-ribose 1-methylphosphonate phosphate (PRPn) and diphosphate.

Pathways:
methylphosphonate degradation I (PW002065); Phosphonate and phosphinate metabolism (ec00440)

Metabolites:
alpha-D-Ribose 1-methylphosphonate 5-phosphate; alpha-D-Ribose 1-methylphosphonate 5-triphosphate; Hydrogen ion; Pyrophosphate; Water

Gene Ontology:
Function: hydrolase activity, acting on carbon-nitrogen (but not peptide) bonds; organic phosphonate catabolic process